# 1-deoxy-D-xylulose-5-phosphate synthase (gene DXS, UniProt Q8A0C2, HMDBP13189); also called 1-deoxyxylulose-5-phosphate synthase, DXP synthase, DXPS

Organism: Bacteroides thetaiotaomicron VPI-5482
EC: 2.2.1.7
Specific function: Catalyzes the acyloin condensation reaction between C atoms 2 and 3 of pyruvate and glyceraldehyde 3-phosphate to yield 1-deoxy-D-xylulose-5-phosphate (DXP).
Domains: Transket_pyr (PF02779), Transketolase_C (PF02780), DXP_synthase_N (PF13292)

## Pathways
1-deoxy-D-xylulose 5-phosphate biosynthesis; Biosynthesis of secondary metabolites (map01110); Terpenoid backbone biosynthesis (map00900); Thiamine metabolism (map00730)

## Gene Ontology
Biological process: terpenoid biosynthetic process; isopentenyl diphosphate biosynthetic process, methylerythritol 4-phosphate pathway; thiamine biosynthetic process; 1-deoxy-D-xylulose 5-phosphate biosynthetic process
Cellular component: cytosol
Molecular function: magnesium ion binding; thiamine pyrophosphate binding; 1-deoxy-D-xylulose-5-phosphate synthase activity; transferase activity, transferring aldehyde or ketonic groups

## References
PMID 12663928